Class: protein

Ligands:
1. BRD9185 (inhibitor, inhibition; pIC50 7.9; plasmodium falciparum; PMID 28435533)
2. DSM265 (inhibitor, inhibition; pIC50 7.5; plasmodium falciparum; PMID 32248693)
3. DSM265 (inhibitor, inhibition; pIC50 7.1; plasmodium vivax; PMID 32248693)
4. DSM421 (inhibitor, inhibition, selective; pIC50 7.0; plasmodium vivax; PMID 27641613)
5. DSM421 (inhibitor, inhibition, selective; pIC50 7.3; plasmodium falciparum; PMID 27641613)
6. DSM502 (inhibitor, inhibition; pIC50 7.8; plasmodium vivax; PMID 32248693)
7. DSM502 (inhibitor, inhibition; pIC50 7.7; plasmodium falciparum; PMID 32248693)
8. DSM705 (inhibitor, inhibition; pIC50 7.3; plasmodium vivax; PMID 33876936)
9. DSM705 (inhibitor, inhibition; pIC50 7.0; plasmodium falciparum; PMID 33876936)
10. BRD9185 (pEC50 7.8; plasmodium falciparum dd2; SYBR Green I assay; PMID 28435533)
11. DSM265 (pIC50 7.5; plasmodium falciparum nf54; [3H]-hypoxanthine incorporation; PMID 26180101)
12. DSM421 (pEC50 6.7; plasmodium vivax; PMID 27641613)
13. DSM421 (pEC50 7.4; plasmodium falciparum 3d7; SYBR Green incorporation (48h assay); PMID 27641613)
14. DSM421 (pEC50 7.8; plasmodium falciparum 3d7; SYBR Green incorporation (72h assay); PMID 27641613)
15. DSM502 (pEC50 7.8; plasmodium falciparum 3d7; SYBR Green I; PMID 32248693)
16. DSM502 (pEC50 7.8; plasmodium falciparum dd2; SYBR Green I; PMID 32248693)
17. DSM705 (pEC50 7.9; plasmodium falciparum 3d7; SYBR Green I assay (72h); PMID 33876936)
18. DSM705 (pEC50 7.9; plasmodium berghei; Luciferase bioluminescence (Pbluc) assay to measure sporozoite invasion into HepG2 liver cells (prophylactic activity); PMID 33876936)

Target: Plasmodium falciparum dihydroorotate dehydrogenase
Family: Nucleoside synthesis and metabolism (Plasmodium spp.)